Organism: Homo sapiens
Source: UniProt family, family

Members (6):
- EML1, EML2, EML3, EML4, EML5, EML6

Category: WD repeat EMAP